pathway: Phosphorus Metabolism

ModelSEED model template for human. Each reaction is followed by the functional roles that bring it into a model.

H2O + Glycerone-phosphate => Phosphate + Glycerone (rxn00743; conditional)
  requires: Alkaline phosphatase (EC 3.1.3.1)
H2O [inside] + ATP [inside] + Phosphate [outside] <=> ADP [inside] + 2 Phosphate [inside] + H+ [inside] (rxn05145; conditional)
  requires: Phosphate transport system permease protein PstC (TC 3.A.1.7.1) AND Phosphate transport ATP-binding protein PstB (TC 3.A.1.7.1) AND Phosphate transport system permease protein PstA (TC 3.A.1.7.1) AND Phosphate ABC transporter, periplasmic phosphate-binding protein PstS (TC 3.A.1.7.1)
Phosphate [inside] + H+ [inside] => Phosphate [outside] + H+ [outside] (rxn05312; conditional)
  requires: Probable low-affinity inorganic phosphate transporter OR Low-affinity inorganic phosphate transporter
PPi [inside] + H+ [inside] => PPi [outside] + H+ [outside] (rxn11268; conditional)
  requires: Probable low-affinity inorganic phosphate transporter OR Low-affinity inorganic phosphate transporter